Curated chemical-gene interactions, Comparative Toxicogenomics Database
Organism: Cavia porcellus

The compound results in decreased activity of protein:
- ADCYAP1 (PMID 32001221)

Compound: Meglumine (MeSH D008536)
